A compound

## Properties
* Formula: C20H30O
* Exact mass: 286.2297
* Mol weight: 286.45

## Reactions
* Isopimaradienol <=> this compound (R09113, EC 1.14.13.-)
* this compound <=> Isopimaric acid (R09114)

## Pathways
* Diterpenoid biosynthesis (map00904)
* Biosynthesis of secondary metabolites (map01110)

## Classification
* Lipids > PR  Prenol lipids > PR01 Isoprenoids > PR0104 C20 isoprenoids (diterpenes) > PR010408 Pimarane diterpenoids

Name of this compound: Isopimaradienal
KEGG compound C18222

## Cross-references
* PubChem: 103061404
* ChEBI: 52485
* LIPIDMAPS: LMPR0104080009
